EC 3.2.1.1: alpha-amylase (BRENDA) (part 17 of 48)

Inhibitors (-) (continued):
- Hg2+ (1 mM, complete inactivation); Bacteria [Sugita 1997]
- Hg2+ (1 mM, complete inhibition); Bacillus sp. (in: Bacteria), Geobacillus thermoleovorans [Igarashi 1998, Uma Maheswar Rao 2007]
- Hg2+ (1 mM, complete inhibition of wild-type enzyme and mutant enzyme L134R/S320A); Bacillus subtilis [Liu 2008a]
- Hg2+ (1 mM, pH 8.0, 24 h at 4°C, 35% and 31% residual activity for Amy I and Amy II, respectively); Eisenia fetida [Ueda 2008]
- Hg2+ (10 mM, 55% inhibition); Hyphopichia burtonii [Takeuchi 2006]
- Hg2+ (10 mM, 88% loss of activity); Halorubrum xinjiangense [Moshfegh 2013]
- Hg2+ (10 mM, 98% inhibition); Lacticaseibacillus manihotivorans [Aguilar 2000]
- Hg2+ (10 mM, strong inhibition of enzyme form Amyl I, Amyl II and Amyl III); Aspergillus awamori [Anindyawati 1998]
- Hg2+ (2 mM, almost complete inhibition); Bacillus subtilis [Hayashida 1988]
- Hg2+ (2 mM, complete inhibition); Clostridium butyricum, Pseudomonas sp. [Tanaka 1987, Kato 1975]
- Hg2+ (5 mM HgCl2, 98% inhibition); Bacillus subtilis [Takasaki 1985]
- Hg2+ (5 mM HgCl2, 99% inhibition); Niallia circulans [Takasaki 1983]
- Hg2+ (5 mM, 28% inhibition); Nocardiopsis sp. [Zhang 2008]
- Hg2+ (5 mM, 64% loss of activity); Rasamsonia emersonii [Bunni 1989]
- Hg2+ (5 mM, 85% inhibition); Ruminobacter amylophilus [McWethy 1977]
- Hg2+ (62% inhibition at 5 mM); Trichoderma pseudokoningii [Abdulaal 2018]
- Hg2+ (73% inhibition of wild-type and mutant enzymes at 5 mM); Microbacterium foliorum [Roohi 2018]
- Hg2+ (activity severely inhibited, indicates the role of sulfydryl group in catalysis); Bacillus subtilis [Cho 2007]
- Hg2+ (addition to growth medium in logarithmic phase, 0.025 mM, no enzyme expression. Addition to enzyme assay, 69% inhibition at 0.5 mM); Anoxybacillus amylolyticus [Poli 2009]
- Hg2+ (complete inhibition); Laceyella sacchari [Shukla 2015]
- Hg2+ (complete inhibition at 1 mM); Thermotoga neapolitana, Aspergillus oryzae, Geobacillus sp. K1C [Park 2010, Bhanja Dey 2015, Sudan 2018]
- Hg2+ (complete inhibition at 2 mM); Citrus sinensis [Mohamed 2010]
- Hg2+ (complete inhibition at 4 mM); Saitozyma flava [Galdino 2011]
- Hg2+ (complete inhibition at 5 and 10 mM); Bacillus sp. (in: Bacteria) [Asoodeh 2010]
- Hg2+ (complete inhibition at 5 mM); Bacillus mojavensis, Bacillus amyloliquefaciens, Tepidimonas fonticaldi [Hmidet 2010, Du 2018, Allala 2019]
- Hg2+ (complete inhibition at 5 mM, 94% inhibition at 1 mM); Bacillus amyloliquefaciens [Demirkan 2005]
- Hg2+ (complete inhibition at 5 mM, at 80°C and pH 5.0); Geobacillus sp. [Dheeran 2010]
- Hg2+ (complete inhibition of isozymes AI-1 and AI-2, and AII at 5 mM); Meretrix lusoria [Tsao 2004]
- Hg2+ (partially reversed by Cys); Bacillus licheniformis [Krishnan 1983]
- Hg2+ (strong inhibition); Bacillus amyloliquefaciens, Bacillus acidicola, Geobacillus thermoleovorans [De 2005, Parashar 2016]
- HgCl2 (1 mM, 40°C, 30 min, 95% loss of activity, alpha-amylase I); Halalkalibacterium halodurans [Murakami 2007]
- HgCl2 (10 mM, complete inhibition); Mycothermus thermophilus [Aquino 2003a]
- HgCl2 (2 mM, complete inhibition); Tulipa gesneriana [Ranwala 2000]
- HgCl2 (4 mM, 71% inhibition); Saitozyma flava [Wanderley 2004]
- HgCl2 (5 mM, complete inhibition); Eleusine coracana [Nirmala 2003]
- inhibitor from Amaranthus hybrid (no effect on alpha-amlyase at pH 6.0, but high inhibitory effect with maximal 80% at pH 9.0, 50°C); Tecia solanivora [Valencia-Jimenez 2008b]
- inhibitor from Phaseolus coccineus 35619 (no effect at pH 9.0, inhibits the enzyme activity up to 78% at pH 6.0, 50°C); Tecia solanivora [Valencia-Jimenez 2008b]
- inhibitor from Phaseolus vulgaris cv. Radical (no effect at pH 9.0, inhibits the enzyme activity up to 87% at pH 6.0, 50°C); Tecia solanivora [Valencia-Jimenez 2008b]
- iodoacetamide (slight inhibition); Anoxybacillus sp. AH1 [Acer 2016]
- iodoacetate; Thermomonospora vulgaris, Callosobruchus chinensis, Kocuria varians [Allam 1975, Podoler 1971, Adeleye 1990]
- iodoacetate (0.5 mM, 98% inhibition); Bacillus sp. (in: Bacteria) [Igarashi 1998]
- iodoacetate (1 mM, 60% inhibition); Geobacillus thermoleovorans [Uma Maheswar Rao 2007]
- iodoacetate (around 100 mM); Bacillus licheniformis [Krishnan 1983]
- iodoacetic acid (0.05 mM, complete inhibition of intestine and muscle alpha-amylase); Ascaris suum [Zoltowska 2001]
- iodoacetic acid (5 mM); Alkalimonas amylolytica [Wang 2006]
- iodoacetic acid (88% inhibition of isozyme alpha-amylase I at 0.5 mM); Heterorhabditis bacteriophora [Mohamed 2004]
- iodoacetic acid (slight inhibition of isozymes AI-1 and AI-2, and AII, at 5 mM); Meretrix lusoria [Tsao 2004]
- isoacarbose (binding mechanism, resistance to rearrangement, enzyme-inhibitor complex crystal structure analysis, binding highly perturbs catalytic residue D300); Homo sapiens [Li 2005]
- Isoamylalcohol (70% inhibition at 10%, 90% at 20%); Geobacillus sp. K1C [Sudan 2018]
- isochlorogenic acid (IC50 is 0.56 mM); Sus scrofa [Funke 2005]
- Isopanitol; Thermoactinomyces vulgaris [Sakano 1982]
- isorhamnetin (a flavonol, 0.888 mM, pH 6.0, room temperature, 35.4% maximum inhibition); Homo sapiens [Lo Piparo 2008]
- K+; Aspergillus oryzae, Penicillium brevicompactum, Laceyella sacchari [Ramachandran 2004, Balkan 2010, Shukla 2015]
- K+ (10 mM, 23% inhibition); Hyphopichia burtonii [Takeuchi 2006]
- K+ (11% inhibition at 1 mM, 21% at 5 mM); Aspergillus flavus [Karim 2018]
- K+ (78% residual activity at 40 mM K+ for midgut alpha-amylase); Glyphodes pyloalis [Yezdani 2010]
- K+ (inhibits enzyme activity, 60 and 42% relative activity with 5 and 10 mM K+, pH 5.0, 50°C); Bacillus amyloliquefaciens [Gangadharan 2009]
- K+ (slight activation of isozymes AI-1 and AII, slight inhibition of isozyme AI-2); Meretrix lusoria [Tsao 2004]
- kaempferol (a flavonol, 0.888 mM, pH 6.0, room temperature, 34.5% maximum inhibition); Homo sapiens [Lo Piparo 2008]
- KCN (25 mM, 70% inhibition); Micrococcus luteus [Ilori 1997]
- KI (0.05 to 0.6 mM, with 88% relative enzyme activity at 0.05 M decreasing to 42% at 0.6 mM compared to the control, also loss of fluorescence intensity, pH 8.0, 100°C); Geobacillus thermoleovorans [Uma Maheswar Rao 2008]
- KSCN (500 mM, the reaction rate of acid-stable amylase decreases); Aspergillus niger [Suganuma 2007]
- L-Cys (25 mM, 26% inhibition); Micrococcus luteus [Ilori 1997]
- lauryl sulfobetaine (2.5 mM, approx. 20% inhibition at 60°C); Bacillus licheniformis [Khajeh 2001]
- lauryl sulfobetaine (2.5 mM, approx. 30% inhibition at 60°C); Bacillus amyloliquefaciens [Khajeh 2001]
- Li+ (26.2% inhibition at 1 mM); Paenibacillus sp. SSG-1 [Xu 2018]
- Li+ (slight activation of isozymes AI-1 and AI-2, slight inhibition of isozyme AII); Meretrix lusoria [Tsao 2004]
- Limonia acidissimia seed extract (herbal medicine for the treatment of diabetes in Ayurvedic system of medicine, 20% relative inhibition compared to control without the addition of medicinal plant extract, non-competitive inhibition determined by a Dixon plot, pH 6.9); Sus scrofa [Karthic 2008]
- linear alkylbenzene sulfonate (mutant M197A, concentration of 10% incubation at 60°C for 1 h, 71% residual relative activity, assay at 80°C and pH 5.6); Geobacillus stearothermophilus [Khemakhem 2009]
- luteolin (IC50 is 0.17 mM); Sus scrofa [Funke 2005]
- luteolin (a flavone, 0.888 mM, pH 6.0, room temperature, 88.8% maximum inhibition); Homo sapiens [Lo Piparo 2008]
- luteolin-7-glucoside (IC50 is 0.28 mM); Sus scrofa [Funke 2005]
- maltitol; Moesziomyces antarcticus [De Mot 1987]
- maltopentaose (30 mM, 51% inhibition); Gracilibacillus dipsosauri [Deutch 2002]
- maltose; Moesziomyces antarcticus [De Mot 1987]
- maltose (0.25 M, 69% inhibition); Fusicoccum sp. [Champreda 2007]
- maltose (86.2% relative inhibition, three concentrations of 10, 50, and 100 mM tested); Phlebotomus papatasi [Jacobson 2007]
- maltose (non-competitive inhibitor at concentrations higher than 20 mM); Anabaena sp. [Reyes-Sosa 2010]
- maltose (product inhibition, the active site able to accomodate larger inhibitory complxes, resulting in a mixed type inhibition of starch hydrolysis); Pseudoalteromonas haloplanktis [D'Amico 2006]
- maltose (uncompetitive inhibition); Aspergillus awamori [Bhella 1985]
- maltotetraose (30 mM, 51% inhibition); Gracilibacillus dipsosauri [Deutch 2002]
- maltotriitol; Thermoactinomyces vulgaris [Sakano 1982]
- maltotriose (30 mM, 42% inhibition); Gracilibacillus dipsosauri [Deutch 2002]
- mannitol (competitive); Aspergillus flavus [Ali 1989]
- methanol (20% inhibition at 10%, 40% at 20%); Geobacillus sp. K1C [Sudan 2018]
- methanol (20%, 45% inhibition); Geobacillus thermoleovorans [Uma Maheswar Rao 2007]
- Mg2+; Clostridium butyricum, Pyrococcus furiosus, Aspergillus oryzae, Bacillus sp. (in: Bacteria), Lactococcus lactis, Glycine max, Penicillium brevicompactum, Anoxybacillus beppuensis [Tanaka 1987, Laderman 1993, Ramachandran 2004, Pancha 2010, Wasko 2010, Kumari 2010, Balkan 2010, Homaei 2016]
- Mg2+ (0.1 M, 9% inhibition); Hyphopichia burtonii [Moulin 1978]
- Mg2+ (1 mM MgCl2, 30% loss of activity); Streptomyces megasporus [Dey 1999]
- Mg2+ (1 mM, 11% inhibition of wild-type enzyme, 5% inhibition of mutant enzyme L134R/S320A); Bacillus subtilis [Liu 2008a]
- Mg2+ (1 mM, 14% loss of activity); Thermotoga petrophila [Hameed 2017]
- Mg2+ (10 mM MgCl2, 86% inhibition); Thermomonospora vulgaris [Allam 1975]
- Mg2+ (10 mM, 13% inhibition); Hyphopichia burtonii [Takeuchi 2006]
- Mg2+ (10 mM, 50% loss of activity); Brevibacillus laterosporus [Manoj Kumar 2013]
- Mg2+ (11% inhibition at 4 mM); Saitozyma flava [Galdino 2011]
- Mg2+ (2 mM, 58% residual activity); uncultured organism [Vester 2015]
- Mg2+ (22% inhibition at 1 mM); Arthrobacter agilis [Kim 2017]
- Mg2+ (23% inhibition at 1 mM, 24% at 5 mM); Aspergillus flavus [Karim 2018]
- Mg2+ (26% residual activity at 5 mM Mg2+ for midgut alpha-amylase and 28% residual activity at 10 mM Mg2+ for salivary gland alpha-amylase); Glyphodes pyloalis [Yezdani 2010]
- Mg2+ (30% inhibition at 1 mM, 50% at 5 mM); Geobacillus sp. K1C [Sudan 2018]
- Mg2+ (40% residual activity at 10 mM); Geobacillus sp. [Mollania 2010]
- Mg2+ (5 mM MgSO4, 18% inhibition); Niallia circulans [Takasaki 1983]
- Mg2+ (65% inhibition at 5 mM); Bifidobacterium longum [Lee 2016]
- Mg2+ (67% residual activity at 5 mM, at 80°C and pH 5.0); Geobacillus sp. [Dheeran 2010]
- Mg2+ (69.4% residual activity at 1 mM); Thermotoga neapolitana [Park 2010]
- Mg2+ (82% residual activity at 2 mM); Citrus sinensis [Mohamed 2010]
- Mg2+ (added alone Mg2+ is inhibitory); Thermotoga maritima [Ballschmiter 2006]
- Mg2+ (shows no significant effect with 5 mM Mg2+, 92% relative activity, lead to inhibition with 10 mM, 48% relative activity, pH 5.0, 50°C); Bacillus amyloliquefaciens [Gangadharan 2009]
- Mg2+ (weak); Brevibacillus brevis [Tsvetkov 1989]
- Mg2+ strong inhibition of isozyme BAA; Bacillus sp. (in: Bacteria) [Bernhardsdotter 2005]
- MgSO4 (2 mM, pH 6.5, 50°C, 75% relative activity); Haliotis discus discus [Nikapitiya 2009]
- Mn2+; Clostridium butyricum, Bacillus licheniformis, Lactococcus lactis, Wangia sp. C52, Zunongwangia profunda, Bacillus acidicola, Geobacillus thermoleovorans, Bacillus subtilis, Geobacillus sp. 4j [Tanaka 1987, Krishnan 1983, Wasko 2010, Homaei 2016, Parashar 2016, Arabaci 2018, Jiang 2015]
- Mn2+ (0.1 M, 85% inhibition); Hyphopichia burtonii [Moulin 1978]
- Mn2+ (1 mM MnSO4, 84% inhibition); Thermomonospora vulgaris [Allam 1975]
- Mn2+ (1 mM, 20% inhibition); Bacillus sp. (in: Bacteria) [Hagihara 2001]
- Mn2+ (1 mM, 20% inhibition of wild-type enzyme, 15% inhibition of mutant enzyme L134R/S320A); Bacillus subtilis [Liu 2008a]
- Mn2+ (1 mM, 55% loss of activity); Streptomyces megasporus [Dey 1999]
- Mn2+ (1 mM, complete loss of activity); Thermotoga petrophila [Hameed 2017]
- Mn2+ (12% residual activity at 2 mM); Citrus sinensis [Mohamed 2010]
- Mn2+ (14% inhibition at 1 mM, 39% at 10 mM); Bacillus sp. dsh19-1 [Dou 2018]
- Mn2+ (2 mM, about 70% inhibition); Fusicoccum sp. [Champreda 2007]
- Mn2+ (2 mM, almost complete inhibition); Bacillus subtilis [Hayashida 1988]
- Mn2+ (22% inhibition at 4 mM); Saitozyma flava [Galdino 2011]
- Mn2+ (49.1% inhibition at 1 mM); Paenibacillus sp. SSG-1 [Xu 2018]
- Mn2+ (5 mM MnCl2, 73% inhibition); Niallia circulans [Takasaki 1983]
- Mn2+ (5 mM, complete inhibition); Alkalimonas amylolytica [Wang 2006]
- Mn2+ (7.1% inhibition at 1 mM, 22.4% at 5 mM); Bacillus licheniformis [Wu 2018]
- Mn2+ (70% inhibition at 5 mM); Bifidobacterium longum [Lee 2016]
- Mn2+ (80% inhibition at 1-5 mM); Geobacillus sp. K1C [Sudan 2018]
- Mn2+ (complete inhibition); Laceyella sacchari [Shukla 2015]
- Mn2+ (complete inhibition at 1 mM); Bacillus subtilis, Thermotoga neapolitana [Das 2004, Park 2010]
- Mn2+ (inhibits 11% at 5 mM); Tepidimonas fonticaldi [Allala 2019]
- Mn2+ (inhibits enzyme activity, 50 and 21% relative activity with 5 and 10 mM Mn2+, pH 5.0, 50°C); Bacillus amyloliquefaciens [Gangadharan 2009]
- Mn2+ strong inhibition of isozyme BAA; Bacillus sp. (in: Bacteria) [Bernhardsdotter 2005]
- MnCl2 (1 mM, 40°C, 30 min, 46% loss of activity, alpha-amylase I); Halalkalibacterium halodurans [Murakami 2007]
- MnCl2 (1 mM, 55% inhibition); Pyrococcus sp. [Tachibana 1996]
- MnCl2 (2 mM, pH 6.5, 50°C, 40% relative activity); Haliotis discus discus [Nikapitiya 2009]
- MnCl2 (5 mM, pH 4.0, 55°C, 44% relative activity); Sclerotinia sclerotiorum [Ben Abdelmalek-Khedher 2008]
- montbretin A (glycosylated acyl-flavonols, originally isolated from an extract of Crocosmia crocosmiiflora, measured in the presence and in the absence of 5 mM dithiothreitol, competitive inhibitor, more effective than montbretin B and C due to its free meta-hydroxyl group of the cinnamic acid moiety); Homo sapiens [Tarling 2008]
- montbretin B (glycosylated acyl-flavonols, originally isolated from an extract of Crocosmia crocosmiiflora, less effective than montbretin A due to the hydroxy group of montbretin A in the cinnamic acid moiety, respnsible for the tight binding); Homo sapiens [Tarling 2008]
- montbretin C (glycosylated acyl-flavonols, a methyl ether of the cinnamic acid moiety, originally isolated from an extract of Crocosmia crocosmiiflora, less effective than montbretin A due to the hydroxy group of montbretin A in the cinnamic acid moiety, respnsible for the tight binding); Homo sapiens [Tarling 2008]
- Moringa oleifera leaf extract (herbal medicine for the treatment of diabetes in Ayurvedic system of medicine, 16% relative inhibition compared to control without the addition of medicinal plant extract, non-competitive inhibition determined by a Dixon plot, pH 6.9); Sus scrofa [Karthic 2008]

References:
[De Mot 1987] De Mot, R.; Verachtert, H. Purification and characterization of extracellular alpha-amylase and glucoamylase from the yeast Candida antarctica CBS 6678 (1987), Eur. J. Biochem., 164, 643-654.
[Ali 1989] Ali, F.S.; Abdel-Moneim, A.A. Physico-chemical properties of Aspergillus flavus var. columnaris alpha-amylase (1989), Zentralbl. Mikrobiol., 144, 615-621.
[Tsvetkov 1989] Tsvetkov, V.T.; Emanuilova, E.I. Purification and properties of heat stable alpha-amylase from Bacillus brevis (1989), Appl. Microbiol. Biotechnol., 31, 246-248.
[Bunni 1989] Bunni, L.; McHale, L.; McHale, A.P. Production, isolation and partial characterization of an amylase system produced by Talaromyces emersonii CBS 814.70 (1989), Enzyme Microb. Technol., 11, 370-375.
[Hayashida 1988] Hayashida, S.; Teramoto, Y.; Inoue, T. Production and characterization of raw-potato-starch-digesting alpha-amylase from Bacillus subtilis 65 (1988), Appl. Environ. Microbiol., 54, 1516-1522.
[Tanaka 1987] Tanaka, T.; Ishimoto, E.; Shimomura, Y.; Taniguchi, M.; Oi, S. Purification and some properties of raw starch-binding amylase of Clostridium butyricum T-7 isolated from mesophilic methane sludge (1987), Agric. Biol. Chem., 51, 399-405.
[Takasaki 1985] Takasaki, Y. An amylase producing maltotriose from Bacillus subtilis (1985), Agric. Biol. Chem., 49, 1091-1097.
[Bhella 1985] Bhella, R.S.; Altosaar, I. Purification and some properties of the extracellular alpha-amylase from Aspergillus awamori (1985), Can. J. Microbiol., 31, 149-153.
[Sakano 1982] Sakano, Y.; Hiraiwa, S.i.; Fukushima, J.; Kobayashi, T. Enzymatic properties and action pattern of Thermoactinomyces vulgaris alpha-amylase (1982), Agric. Biol. Chem., 46, 1121-1129.
[Takasaki 1983] Takasaki, Y. An amylase producing maltotetraose and maltopentaose from Bacillus circulans (1983), Agric. Biol. Chem., 47, 2193-2199.
[Krishnan 1983] Krishnan, T.; Chandra, A.K. Purification and characterization of alpha-amylase from Bacillus licheniformis CUMC305 (1983), Appl. Environ. Microbiol., 46, 430-437.
[Moulin 1978] Moulin, G.; Glazy, P. Etude de l'alpha amylase de la paroi de Pichia burtonii Boidin (1978), Z. Allg. Mikrobiol., 18, 269-274.
[McWethy 1977] McWethy, S.J.; Hartman, P.A. Purification and some properties of an extracellular alpha-amylase from Bacteroides amylophilus (1977), J. Bacteriol., 129, 1537-1544.
[Allam 1975] Allam, A.M.; Hussein, A.M.; Ragab, A.M. Amylase of the thermophilic actinomycete Thermomonospora vulgaris (1975), Z. Allg. Mikrobiol., 15, 393-398.
[Kato 1975] Kato, K.; Sugimoto, T.; Amemura, A.; Harada, T. A Pseudomonas intracellular amylase with high activity on maltodextrins and cyclodextrins (1975), Biochim. Biophys. Acta, 391, 96-108.
[Laderman 1993] Laderman, K.A.; Davis, B.R.; Krutzsch, H.C.; Lewis, M.S.; Griko, Y.V.; Privalov, P.L.; Anfinsen, C.B. The purification and characterization of an extremely thermostable alpha-amylase from the hyperthermophilic archaebacterium Pyrococcus furiosus (1993), J. Biol. Chem., 268, 24394-24401.
[Igarashi 1998] Igarashi, K.; Hatada, Y.; Hagihara, H.; Saeki, K.; Takaiwa, M.; Uemura, T.; Ara, K.; Ozaki, K.; Kawai, S.; Kobayashi, T.; Ito, S. Enzymatic properties of a novel liquefying alpha-amylase from an alkaliphilic Bacillus isolate and entire nucleotide and amino acid sequences (1998), Appl. Environ. Microbiol., 64, 3282-3289.
[Podoler 1971] Podoler, H.; Applebaum, S.W. The alpha-amylase of the beetle Callosobruchus chinensis. Properties (1971), Biochem. J., 121, 321-325.
[Dey 1999] Dey, S.; Agarwal, S.O. Characterization of a thermostable alpha-amylase from a thermophilic Streptomyces megasporus strain SD12 (1999), Indian J. Biochem. Biophys., 36, 150-157.
[Anindyawati 1998] Anindyawati, T.; Melliawati, R.; Ito, K.; Iizuka, M.; Minamiura, N. Three Different Types of ?-Amylases from Aspergillus awamori KT-11: Their Purifications, Properties, and Specificities. (1998), Biosci. Biotechnol. Biochem., 62, 1351-1357.
[Ilori 1997] Ilori, M.O.; Amund, O.O.; Omidiji, O. Purification and properties of an alpha-amylase produced by a cassava-fermenting strain of Micrococcus luteus (1997), Folia Microbiol. (Praha), 42, 445-449.
[Adeleye 1990] Adeleye, A.I. Purification and properties of alpha-amylase from Micrococcus varians (1990), J. Basic Microbiol., 30, 717-722.
[Sugita 1997] Sugita, H.; Kuruma, A.; Deguchi, Y. Purification and Some Properties of an ?-Amylase from an Anaerobic Bacterium Isolated from Coastal Sediment. (1997), Biosci. Biotechnol. Biochem., 61, 1757-1759.
[Zoltowska 2001] Zoltowska, K. Purification and characterization of alpha-amylases from the intestine and muscle of Ascaris suum (Nematoda) (2001), Acta Biochim. Pol., 48, 763-774.
[Khajeh 2001] Khajeh, K.; Nemat-Gorgani, M. Comparative studies on a mesophilic and a thermophilic alpha-amylase (2001), Appl. Biochem. Biotechnol., 90, 47-55.
[Hagihara 2001] Hagihara, H.; Igarashi, K.; Hayashi, Y.; Endo, K.; Ikawa-Kitayama, K.; Ozaki, K.; Kawai, S.; Ito, S. Novel alpha-amylase that is highly resistant to chelating reagents and chemical oxidants from the alkaliphilic Bacillus isolate KSM-K38 (2001), Appl. Environ. Microbiol., 67, 1744-1750.
[Aquino 2003a] Aquino, A.C.; Jorge, J.A.; Terenzi, H.F.; Polizeli, M.L. Studies on a thermostable alpha-amylase from the thermophilic fungus Scytalidium thermophilum (2003), Appl. Microbiol. Biotechnol., 61, 323-328.
[Aguilar 2000] Aguilar, G.; Morlon-Guyot, J.; Trejo-Aguilar, B.; Guyot, J.P. Purification and characterization of an extracellular alpha-amylase produced by Lactobacillus manihotivorans LMG 18010, an amylolytic lactic acid bacterium (2000), Enzyme Microb. Technol., 27, 406-413.
[Wanderley 2004] Wanderley, K.J.; Torres, F.A.; Moraes, L.M.; Ulhoa, C.J. Biochemical characterization of alpha-amylase from the yeast Cryptococcus flavus (2004), FEMS Microbiol. Lett., 231, 165-169.
[Deutch 2002] Deutch, C.E. Characterization of a salt-tolerant extracellular alpha-amylase from Bacillus dipsosauri (2002), Lett. Appl. Microbiol., 35, 78-84.
[Ranwala 2000] Ranwala, A.P.; Miller, W.B. Purification and characterization of an endoamylase from tulip (Tulipa gesneriana) bulbs (2000), Physiol. Plant., 109, 388-395.
[Nirmala 2003] Nirmala, M.; Muralikrishna, G. Three alpha-amylases from malted finger millet (Ragi, Eleusine coracana, Indaf-15) - purification and partial characterization (2003), Phytochemistry, 62, 21-30.
[Ballschmiter 2006] Ballschmiter, M.; Fuetterer, O.; Liebl, W. Identification and characterization of a novel intracellular alkaline alpha-amylase from the hyperthermophilic bacterium Thermotoga maritima MSB8 (2006), Appl. Environ. Microbiol., 72, 2206-2211.
[Li 2005] Li, C.; Begum, A.; Numao, S.; Park, K.H.; Withers, S.G.; Brayer, G.D. Acarbose rearrangement mechanism implied by the kinetic and structural analysis of human pancreatic alpha-amylase in complex with analogues and their elongated counterparts (2005), Biochemistry, 44, 3347-3357.
[Das 2004] Das, K.; Doley, R.; Mukherjee, A.K. Purification and biochemical characterization of a thermostable, alkaliphilic, extracellular alpha-amylase from Bacillus subtilis DM-03, a strain isolated from the traditional fermented food of India (2004), Biotechnol. Appl. Biochem., 40, 291-298.
[Ramachandran 2004] Ramachandran, S.; Patel, A.K.; Nampoothiri, K.M.; Chandran, S.; Szakacs, G.; Soccol, C.R.; Pandey, A. Alpha amylase from a fungal culture grown on oil cakes and its properties (2004), Braz. Arch. Biol. Technol., 47, 309-317.
[Mohamed 2004] Mohamed, M.A. Purification and characterization of alpha-amylase from the infective juveniles of the nematode Heterorhabditis bacteriophora (2004), Comp. Biochem. Physiol. B, 139, 1-9.
[Tsao 2004] Tsao, C.; Hsu, Y.; Chao, L.; Jiang, S. Purification and characterization of three amylases from viscera of hard clam Meretrix lusoria (2004), Fish. Sci., 70, 174-182.
[De 2005] De, M.; Das, K.P.; Chakrabartty, P.K. Purification and characterization of alpha-amylase from Bacillus amyloliquefaciens NCIM 2829 (2005), Indian J. Biochem. Biophys., 42, 287-294.
[D'Amico 2006] D'Amico, S.; Sohier, J.S.; Feller, G. Kinetics and energetics of ligand binding determined by microcalorimetry: insights into active site mobility in a psychrophilic alpha-amylase (2006), J. Mol. Biol., 358, 1296-1304.
[Funke 2005] Funke, I.; Melzig, M.F. Effect of different phenolic compounds on alpha-amylase activity: screening by microplate-reader based kinetic assay (2005), Pharmazie, 60, 796-797.
[Bernhardsdotter 2005] Bernhardsdotter, E.C.; Ng, J.D.; Garriott, O.K.; Pusey, M.L. Enzymic properties of an alkaline chelator-resistant alpha-amylase from an alkaliphilic Bacillus sp. isolate L1711 (2005), Process Biochem., 40, 2401-2408.
[Demirkan 2005] Demirkan, E.S.; Mikami, B.; Adachi, M.; Higasa, T.; Utsumi, S. alpha-Amylase from B. amyloliquefaciens: purification, characterization, raw starch degradation and expression in E. coli (2005), Process Biochem., 40, 2629-2636.
[Uma Maheswar Rao 2007] Uma Maheswar Rao, J.L.; Satyanarayana, T. Purification and characterization of a hyperthermostable and high maltogenic alpha-amylase of an extreme thermophile Geobacillus thermoleovorans (2007), Appl. Biochem. Biotechnol., 142, 179-193.
[Liu 2008a] Liu, Y.H.; Lu, F.P.; Li, Y.; Yin, X.B.; Wang, Y.; Gao, C. Characterisation of mutagenised acid-resistant alpha-amylase expressed in Bacillus subtilis WB600 (2008), Appl. Microbiol. Biotechnol., 78, 85-94.
[Takeuchi 2006] Takeuchi, A.; Shimizu-Ibuka, A.; Nishiyama, Y.; Mura, K.; Okada, S.; Tokue, C.; Arai, S. Purification and characterization of an alpha-amylase of Pichia burtonii isolated from the traditional starter "murcha" in Nepal (2006), Biosci. Biotechnol. Biochem., 70, 3019-3024.
[Champreda 2007] Champreda, V.; Kanokratana, P.; Sriprang, R.; Tanapongpipat, S.; Eurwilaichitr, L. Purification, biochemical characterization, and gene cloning of a new extracellular thermotolerant and glucose tolerant maltooligosaccharide-forming alpha-amylase from an endophytic ascomycete Fusicoccum sp. BCC4124 (2007), Biosci. Biotechnol. Biochem., 71, 2010-2020.
[Murakami 2007] Murakami, S.; Nishimoto, H.; Toyama, Y.; Shimamoto, E.; Takenaka, S.; Kaulpiboon, J.; Prousoontorn, M.; Limpaseni, T.; Pongsawasdi, P.; Aoki, K. Purification and characterization of two alkaline, thermotolerant alpha-amylases from Bacillus halodurans 38C-2-1 and expression of the cloned gene in Escherichia coli (2007), Biosci. Biotechnol. Biochem., 71, 2393-2401.
[Wang 2006] Wang, N.; Zhang, Y.; Wang, Q.; Liu, J.; Wang, H.; Xue, Y.; Ma, Y. Gene cloning and characterization of a novel alpha-amylase from alkaliphilic Alkalimonas amylolytica (2006), Biotechnol. J., 1, 1258-1265.
[Jacobson 2007] Jacobson, R.L.; Studentsky, L.; Schlein, Y. Glycolytic and chitinolytic activities of Phlebotomus papatasi (Diptera: Psychodidae) from diverse ecological habitats (2007), Folia Parasitol., 54, 301-309.
[Suganuma 2007] Suganuma, T.; Fujita, K.; Kitahara, K. Some distinguishable properties between acid-stable and neutral types of alpha-amylases from acid-producing koji (2007), J. Biosci. Bioeng., 104, 353-362.
[Cho 2007] Cho, M.H.; Park, S.E.; Lee, M.H.; Ha, S.J.; Kim, H.Y.; Kim, M.J.; Lee, S.J.; Madsen, S.M.; Park, C.S. Extracellular secretion of a maltogenic amylase from Lactobacillus gasseri ATCC33323 in Lactococcus lactis MG1363 and its application on the production of branched maltooligosaccharides (2007), J. Microbiol. Biotechnol., 17, 1521-1526.
[Zhang 2008] Zhang, J.W.; Zeng, R.Y. Purification and characterization of a cold-adapted alpha-amylase produced by Nocardiopsis sp. 7326 isolated from Prydz Bay, Antarctic (2008), Mar. Biotechnol., 10, 75-82.
[Uma Maheswar Rao 2008] Uma Maheswar Rao, J.L.; Satyanarayana, T. Biophysical and biochemical characterization of a hyperthermostable and Ca2+ -independent alpha-amylase of an extreme thermophile Geobacillus thermoleovorans (2008), Appl. Biochem. Biotechnol., 150, 205-219.
[Gangadharan 2009] Gangadharan, D.; Nampoothiri, K.M.; Sivaramakrishnan, S.; Pandey, A. Biochemical characterization of raw-starch-digesting alpha amylase purified from Bacillus amyloliquefaciens (2009), Appl. Biochem. Biotechnol., 158, 653-662.
[Khemakhem 2009] Khemakhem, B.; Ali, M.B.; Aghajari, N.; Juy, M.; Haser, R.; Bejar, S. Engineering of the alpha-amylase from Geobacillus stearothermophilus US100 for detergent incorporation (2009), Biotechnol. Bioeng., 102, 380-389.
[Valencia-Jimenez 2008b] Valencia-Jimenez, A.; Arboleda, J.W.; Lopez Avila, A.; Grossi-de-Sa, M.F. Digestive alpha-amylases from Tecia solanivora larvae (Lepidoptera: Gelechiidae): response to pH, temperature and plant amylase inhibitors (2008), Bull. Entomol. Res., 98, 575-579.
[Tarling 2008] Tarling, C.A.; Woods, K.; Zhang, R.; Brastianos, H.C.; Brayer, G.D.; Andersen, R.J.; Withers, S.G. The search for novel human pancreatic alpha-amylase inhibitors: high-throughput screening of terrestrial and marine natural product extracts (2008), ChemBioChem, 9, 433-438.
[Ueda 2008] Ueda, M.; Asano, T.; Nakazawa, M.; Miyatake, K.; Inouye, K. Purification and characterization of novel raw-starch-digesting and cold-adapted alpha-amylases from Eisenia foetida (2008), Comp. Biochem. Physiol. B, 150, 125-130.
[Nikapitiya 2009] Nikapitiya, C.; Oh, C.; Whang, I.; Kim, C.G.; Lee, Y.H.; Kim, S.J.; Lee, J. Molecular characterization, gene expression analysis and biochemical properties of alpha-amylase from the disk abalone, Haliotis discus discus (2009), Comp. Biochem. Physiol. B, 152, 271-281.
[Karthic 2008] Karthic, K.; Kirthiram, K.S.; Sadasivam, S.; Thayumanavan, B. Identification of alpha amylase inhibitors from Syzygium cumini Linn seeds (2008), Indian J. Exp. Biol., 46, 677-680.
[Lo Piparo 2008] Lo Piparo, E.; Scheib, H.; Frei, N.; Williamson, G.; Grigorov, M.; Chou, C.J. Flavonoids for controlling starch digestion: structural requirements for inhibiting human alpha-amylase (2008), J. Med. Chem., 51, 3555-3561.
[Ben Abdelmalek-Khedher 2008] Ben Abdelmalek-Khedher, I.; Urdaci, M.C.; Limam, F.; Schmitter, J.M.; Marzouki, M.N.; Bressollier, P. Purification, characterization, and partial primary sequence of a major-maltotriose-producing alpha-amylase, ScAmy43, from Sclerotinia sclerotiorum (2008), J. Microbiol. Biotechnol., 18, 1555-1563.
[Poli 2009] Poli, A.; Salerno, A.; Laezza, G.; di Donato, P.; Dumontet, S.; Nicolaus, B. Heavy metal resistance of some thermophiles: potential use of alpha-amylase from Anoxybacillus amylolyticus as a microbial enzymatic bioassay (2009), Res. Microbiol., 160, 99-106.
[Mohamed 2010] Mohamed, S.A.; Drees, E.A.; El-Badry, M.O.; Fahmy, A.S. Biochemical properties of alpha-amylase from peel of Citrus sinensis cv. Abosora (2010), Appl. Biochem. Biotechnol., 160, 2054-2065.
[Hmidet 2010] Hmidet, N.; Maalej, H.; Haddar, A.; Nasri, M. A Novel alpha-amylase from Bacillus mojavensis A21: Purification and biochemical characterization (2010), Appl. Biochem. Biotechnol., 162, 1018-1030.
[Reyes-Sosa 2010] Reyes-Sosa, F.M.; Molina-Heredia, F.P.; De la Rosa, M.A. A novel alpha-amylase from the cyanobacterium Nostoc sp. PCC 7119 (2010), Appl. Microbiol. Biotechnol., 86, 131-141.
[Dheeran 2010] Dheeran, P.; Kumar, S.; Jaiswal, Y.K.; Adhikari, D.K. Characterization of hyperthermostable alpha-amylase from Geobacillus sp. IIPTN (2010), Appl. Microbiol. Biotechnol., 86, 1857-1866.
[Park 2010] Park, K.M.; Jun, S.Y.; Choi, K.H.; Park, K.H.; Park, C.S.; Cha, J. Characterization of an exo-acting intracellular alpha-amylase from the hyperthermophilic bacterium Thermotoga neapolitana (2010), Appl. Microbiol. Biotechnol., 86, 555-566.
[Yezdani 2010] Yezdani, E.; Sendi, J.J.; Zibaee, A.; Ghadamyari, M. Enzymatic properties of alpha-amylase in the midgut and the salivary glands of mulberry moth, Glyphodes pyloalis Walker (Lepidoptera: Pyralidae) (2010), C. R. Biol., 333, 17-22.
[Mollania 2010] Mollania, N.; Khajeh, K.; Hosseinkhani, S.; Dabirmanesh, B. Purification and characterization of a thermostable phytate resistant alpha-amylase from Geobacillus sp. LH8 (2010), Int. J. Biol. Macromol., 46, 27-36.
[Asoodeh 2010] Asoodeh, A.; Chamani, J.; Lagzian, M. A novel thermostable, acidophilic alpha-amylase from a new thermophilic Bacillus sp. Ferdowsicous isolated from Ferdows hot mineral spring in Iran: Purification and biochemical characterization (2010), Int. J. Biol. Macromol., 46, 289-297.
[Galdino 2011] Galdino, A.S.; Silva, R.N.; Lottermann, M.T.; Alvares, A.C.; de Moraes, L.M.; Torres, F.A.; de Freitas, S.M.; Ulhoa, C.J. Biochemical and structural characterization of Amy1: an alpha-amylase from Cryptococcus flavus expressed in Saccharomyces cerevisiae (2011), Enzyme Res., 2011, 157294.
[Pancha 2010] Pancha, I.; Jain, D.; Shrivastav, A.; Mishra, S.K.; Shethia, B.; Mishra, S.; V P, M.; Jha, B. A thermoactive alpha-amylase from a Bacillus sp. isolated from CSMCRI salt farm (2010), Int. J. Biol. Macromol., 47, 288-291.
[Wasko 2010] Wasko, A.; Polak-Berecka, M.; Targonski, Z. A new protein of alpha-amylase activity from Lactococcus lactis (2010), J. Microbiol. Biotechnol., 20, 1307-1313.
[Kumari 2010] Kumari, A.; Singh, V.K.; Fitter, J.; Polen, T.; Kayastha, A.M. Alpha-amylase from germinating soybean (Glycine max) seeds - purification, characterization and sequential similarity of conserved and catalytic amino acid residues (2010), Phytochemistry, 71, 1657-1666.
[Balkan 2010] Balkan, B.; Ertan, F. The production of a new fungal alpha-amylase degraded the raw starch by means of solid-state fermentation (2010), Prep. Biochem. Biotechnol., 40, 213-228.
[Tachibana 1996] Tachibana, Y.; Mendez Leclerre, M.; Fujiwara, S.; Takagi, M.; Imanaka, T. Cloning and expression of the alpha-amylase gene from the hyperthermophilic archaeon Pyrococcus sp. KOD 1, and characterization of the enzyme (1996), J. Ferment. Bioeng., 82, 224-232.
[Moshfegh 2013] Moshfegh, M.; Shahverdi, A.R.; Zarrini, G.; Faramarzi, M.A. Biochemical characterization of an extracellular polyextremophilic alpha-amylase from the halophilic archaeon Halorubrum xinjiangense (2013), Extremophiles, 17, 677-687.
[Vester 2015] Vester, J.; Glaring, M.; Stougaard, P. An exceptionally cold-adapted alpha-amylase from a metagenomic library of a cold and alkaline environment (2015), Appl. Microbiol. Biotechnol., 99, 717-727.
[Manoj Kumar 2013] Manoj Kumar, N.; Muthukumaran, C.; Jayaraman, G. Thermostable alpha-amylase enzyme production from Bacillus laterosporus: Statistical optimization, purification and characterization (2013), Biocatal. Agricult. Biotechnol., 2, 38-44.
[Hameed 2017] Hameed, U.; Price, I.; Ikram-Ul-Ha, I.; Ke, A.; Wilson, D.; Mirza, O. Functional characterization and crystal structure of thermostable amylase from Thermotoga petrophila, reveals high thermostability and an unusual form of dimerization (2017), Biochim. Biophys. Acta, 1865, 1237-1245 .
[Karim 2018] Karim, K.M.R.; Husaini, A.; Sing, N.N.; Sinang, F.M.; Roslan, H.A.; Hussain, H. Purification of an alpha amylase from Aspergillus flavus NSH9 and molecular characterization of its nucleotide gene sequence (2018), 3 Biotech, 8, 204 .
[Kim 2017] Kim, S.M.; Park, H.; Choi, J.I. Cloning and characterization of cold-adapted alpha-amylase from antarctic Arthrobacter agilis (2017), Appl. Biochem. Biotechnol., 181, 1048-1059 .
[Bhanja Dey 2015] Bhanja Dey, T.; Banerjee, R. Purification, biochemical characterization and application of alpha-amylase produced by Aspergillus oryzae IFO-30103 (2015), Biocatal. Agricult. Biotechnol., 4, 83-90 .
[Abdulaal 2018] Abdulaal, W.H. Purification and characterization of alpha-amylase from Trichoderma pseudokoningii (2018), BMC Biochem., 19, 4 .
[Dou 2018] Dou, S.; Chi, N.; Zhou, X.; Zhang, Q.; Pang, F.; Xiu, Z. Molecular cloning, expression, and biochemical characterization of a novel cold-active alpha-amylase from Bacillus sp. dsh19-1 (2018), Extremophiles, 22, 739-749 .
[Acer 2016] Acer, O.e.; Bekler, F.M.; Pirinccioglu, H.; Gueven, R.G.; Gueven, K. Purification and characterization of thermostable and detergent-stable alpha-amylase from Anoxybacillus sp. AH1 (2016), Food Technol. Biotechnol., 54, 70-77 .
[Wu 2018] Wu, X.; Wang, Y.; Tong, B.; Chen, X.; Chen, J. Purification and biochemical characterization of a thermostable and acid-stable alpha-amylase from Bacillus licheniformis B4-423 (2018), Int. J. Biol. Macromol., 109, 329-337 .
[Du 2018] Du, R.; Song, Q.; Zhang, Q.; Zhao, F.; Kim, R.C.; Zhou, Z.; Han, Y. Purification and characterization of novel thermostable and Ca-independent alpha-amylase produced by Bacillus amyloliquefaciens BH072 (2018), Int. J. Biol. Macromol., 115, 1151-1156 .
[Sudan 2018] Sudan, S.K.; Kumar, N.; Kaur, I.; Sahni, G. Production, purification and characterization of raw starch hydrolyzing thermostable acidic alpha-amylase from hot springs, India (2018), Int. J. Biol. Macromol., 117, 831-839 .
[Allala 2019] Allala, F.; Bouacem, K.; Boucherba, N.; Azzouz, Z.; Mechri, S.; Sahnoun, M.; Benallaoua, S.; Hacene, H.; Jaouadi, B.; Bouanane-Darenfed, A. Purification, biochemical, and molecular characterization of a novel extracellular thermostable and alkaline alpha-amylase from Tepidimonas fonticaldi strain HB23 (2019), Int. J. Biol. Macromol., 132, 558-574 .
[Homaei 2016] Homaei, A.; Ghanbarzadeh, M.; Monsef, F. Biochemical features and kinetic properties of alpha-amylases from marine organisms (2016), Int. J. Biol. Macromol., 83, 306-314 .
[Lee 2016] Lee, H.W.; Jeon, H.Y.; Choi, H.J.; Kim, N.R.; Choung, W.J.; Koo, Y.S.; Ko, D.S.; You, S.; Shim, J.H. Characterization and application of BiLA, a psychrophilic alpha-amylase from Bifidobacterium longum (2016), J. Agric. Food Chem., 64, 2709-2718 .
[Roohi 2018] Roohi, A.; Kuddus, M. Strain improvement studies on Microbacterium foliorum GA2 for production of alpha-amylase in solid state fermentation Biochemical characteristics and wash performance analysis at low temperatures (2018), J. Gen. Appl. Microbiol., 63, 347-354 .
[Parashar 2016] Parashar, D.; Satyanarayana, T. A chimeric alpha-amylase engineered from Bacillus acidicola and Geobacillus thermoleovorans with improved thermostability and catalytic efficiency (2016), J. Ind. Microbiol. Biotechnol., 43, 473-484 .
[Arabaci 2018] Arabaci, N.; Arikan, B. Isolation and characterization of a cold-active, alkaline, detergent stable alpha-amylase from a novel bacterium Bacillus subtilis N8 (2018), Prep. Biochem. Biotechnol., 48, 419-426 .
[Shukla 2015] Shukla, R.; Singh, S. Characteristics and thermodynamics of alpha-amylase from thermophilic actinobacterium, Laceyella sacchari TSI-2 (2015), Process Biochem., 50, 2128-2136 .
[Jiang 2015] Jiang, T.; Cai, M.; Huang, M.; He, H.; Lu, J.; Zhou, X.; Zhang, Y. Characterization of a thermostable raw-starch hydrolyzing alpha-amylase from deep-sea thermophile Geobacillus sp. (2015), Protein Expr. Purif., 114, 15-22 .
[Xu 2018] Xu, Q.; Cao, Y.; Li, X.; Liu, L.; Qin, S.; Wang, Y.; Cao, Y.; Xu, H.; Qiao, D. Purification and characterization of a novel intracellular alpha-amylase with a wide variety of substrates hydrolysis and transglycosylation activity from Paenibacillus sp. SSG-1 (2018), Protein Expr. Purif., 144, 62-70 .